A human disease entry

[Genes]
MYH9 (myosin heavy chain 9)

[Pathways]
Vascular smooth muscle contraction (hsa04270)
Tight junction (hsa04530)
Regulation of actin cytoskeleton (hsa04810)

[Networks]
Cytoskeleton in neurons (nt06541)

The disease described above: MYH9-related disease
KEGG disease H00233
Also called: Macrothrombocytopenia and granulocyte inclusions with or without nephritis or sensorineural hearing loss (MATINS)
Category: Cardiovascular disease

The autosomal dominant disorders, which are caused by mutation of gene encoding nonmuscle myosin heavy chain 9, May-Hegglin anomaly , Fechtner syndrome(FTNS), and Sebastian syndrome , share the triad of thrombocytopenia, large platelets and characteristic leukocyte inclusions (Dohle-like bodies). Epstein syndrome is clinically identical to FTNS, except Dohle-like bodies have not been described.

[Parent group]
Macrothrombocytopenia

[Subgroups]
May-Hegglin anomaly
Sebastian syndrome
Epstein syndrome
Fechtner syndrome

[Classification]
Human diseases in ICD-11 classification > 03 Diseases of the blood or blood-forming organs > Coagulation defects, purpura or other haemorrhagic or related conditions > 3B64  Thrombocytopenia
Pathway-based classification of diseases > Cellular process > nt06541  Cytoskeleton in neurons

[Cross-references]
ICD-11: 3B64.01
MeSH: C535507
OMIM: 155100

[References]
Althaus K and Greinacher A. MYH9-related platelet disorders. Semin Thromb Hemost 35:189-203 (2009) doi:10.1055/s-0029-1220327
Selleng K et al. Perioperative management of MYH9 hereditary macrothrombocytopenia (Fechtner syndrome). Eur J Haematol 79:263-8 (2007) doi:10.1111/j.1600-0609.2007.00913.x
Pecci A et al. Pathogenetic mechanisms of hematological abnormalities of patients with MYH9 mutations. Hum Mol Genet 14:3169-78 (2005) doi:10.1093/hmg/ddi344
Dong F et al. Genotype-phenotype correlation in MYH9-related thrombocytopenia. Br J Haematol 130:620-7 (2005) doi:10.1111/j.1365-2141.2005.05658.x
Balduini CL et al. Inherited thrombocytopenias: from genes to therapy. Haematologica 87:860-80 (2002)
Seri M et al. Mutations in MYH9 result in the May-Hegglin anomaly, and Fechtner and Sebastian syndromes. The May-Heggllin/Fechtner Syndrome Consortium. Nat Genet 26:103-5 (2000) doi:10.1038/79063
Brodie HA et al. Macrothrombocytopenia and progressive deafness: a new genetic syndrome. Am J Otol 13:507-11 (1992) PMID:1449176
